Isopentenyl diphosphate biosynthesis via DXP pathway in Acidovorax ebreus (strain TPSY) (Diaphorobacter sp. (strain TPSY))

Class: Isoprenoid biosynthesis

Sub-pathway: isopentenyl diphosphate from 1-deoxy-D-xylulose 5-phosphate
Step 3 of 6: 4-diphosphocytidyl-2-C-methyl-D-erythritol kinase, gene ispE (Dtpsy_0825), UniProt B9ME49, EC 2.7.1.148
  4-CDP-2-C-methyl-D-erythritol + ATP = 4-CDP-2-C-methyl-D-erythritol 2-phosphate + ADP + H(+) [RHEA:18437]
  Function: Catalyzes the phosphorylation of the position 2 hydroxy group of 4-diphosphocytidyl-2C-methyl-D-erythritol.
  Evidence for the pathway: by sequence model
